Organism: Escherichia coli K-12 MG1655
EC: 4.6.1.17
General function: Involved in Mo-molybdopterin cofactor biosynthetic process
Specific function: Together with moaA, is involved in the conversion of a guanosine derivative (5'-GTP) into molybdopterin precursor Z

Metabolites:
Cyclic pyranopterin monophosphate; Guanosine triphosphate; Pyrophosphate; Water

Gene Ontology:
Process: cellular metabolic process; coenzyme biosynthetic process; coenzyme metabolic process; cofactor metabolic process; metabolic process; Mo-molybdopterin cofactor biosynthetic process

References:
PMID 9278503, PMID 16738553, PMID 8905232, PMID 8361352, PMID 10903949

Protein: Molybdenum cofactor biosynthesis protein C (moaC, b0783, UniProt P0A738)